Methionine Metabolism in Helicobacter pylori 26695
Subsystem of iIT341, a genome-scale metabolic model of Helicobacter pylori 26695. It holds 8 reactions and 3 genes.

- Acetyl-CoA + L-Homoserine ⇌ O Acetyl L homoserine + Coenzyme A in the cytosol. Homoserine O trans acetylase (EC 2.3.1.31), no gene assigned. Rhea 13701, 13703; KEGG R01776; MetaNetX MNXR100736.
- O Acetyl L homoserine + Hydrogen sulfide → Acetate + H+ + L-Homocysteine in the cytosol. O acetylhomoserine  thiol  lyase (EC 2.5.1.49), encoded by HP0106. Rhea 27824, 27823; KEGG R01287; MetaNetX MNXR95631.
- O Acetyl L homoserine + L-Cysteine ⇌ Acetate + L-Cystathionine + H+ in the cytosol. Metb1 (rev) (EC 2.5.1.48), encoded by HP0106. Rhea 30933, 30931; KEGG R03217; MetaNetX MNXR95637.
- L-Cysteine + O-Succinyl-L-homoserine ⇌ L-Cystathionine + H+ + Succinate in the cytosol. O-succinylhomoserine lyase (L-cysteine) (EC 2.5.1.48), encoded by HP0106. Rhea 20398, 20399; KEGG R03260; MetaNetX MNXR104380.
- Hydrogen sulfide + O-Succinyl-L-homoserine ⇌ H+ + L-Homocysteine + Succinate in the cytosol. O-succinylhomoserine lyase (H2S) (EC 2.5.1.48, 2.5.1.-), encoded by HP0106. Rhea 27826, 27827; KEGG R01288; MetaNetX MNXR104382.
- H2O + O-Succinyl-L-homoserine ⇌ 2-Oxobutanoate + H+ + Ammonium + Succinate in the cytosol. O succinylhomoserine lyase  elimination   reversible (EC 4.2.99.9, 2.5.1.48), encoded by HP0106. KEGG R00999; MetaNetX MNXR104384.
- Acetyl-CoA + L-Serine ⇌ O-Acetyl-L-serine + Coenzyme A in the cytosol. Serine O-acetyltransferase (EC 2.3.1.30), encoded by HP1210. Rhea 24560, 24563; KEGG R00586; MetaNetX MNXR104275.
- O-Acetyl-L-serine + Hydrogen sulfide → Acetate + L-Cysteine + H+ in the cytosol. Cysteine synthase (EC 2.5.1.47, 2.5.1.65), encoded by HP0107. Rhea 14829, 14831; KEGG R00897; MetaNetX MNXR97007.